Curated chemical-gene interactions, Comparative Toxicogenomics Database
Organism: Mus musculus

Interactions in context:
- the compound binds to and results in increased activity of AHR protein (PMID 11790108)

Compound: benzylamine (MeSH C030796)
